(R)-mevalonate biosynthesis in Methanothermobacter thermautotrophicus (strain ATCC 29096 / DSM 1053 / JCM 10044 / NBRC 100330 / Delta H) (Methanobacterium thermoautotrophicum)

Class: Metabolic intermediate biosynthesis

Sub-pathway: (R)-mevalonate from acetyl-CoA
Step 1 of 3: Acetyl-CoA acetyltransferase, gene MTH_793, UniProt O26884, EC 2.3.1.9
  2 acetyl-CoA => acetoacetyl-CoA + CoA [RHEA:21036]
  Evidence for the pathway: by similarity
Step 2 of 3: Hydroxymethylglutaryl-CoA synthase, gene MTH_792, UniProt O26883, EC 2.3.3.10
  acetoacetyl-CoA + acetyl-CoA + H2O => (3S)-3-hydroxy-3-methylglutaryl-CoA + CoA + H(+) [RHEA:10188]
  Function: Catalyzes the condensation of acetyl-CoA with acetoacetyl-CoA to form 3-hydroxy-3-methylglutaryl-CoA (HMG-CoA). Functions in the mevalonate (MVA) pathway leading to isopentenyl diphosphate (IPP), a key precursor for the biosynthesis of isoprenoid compounds that are building blocks of archaeal membrane lipids.
  Evidence for the pathway: by sequence model
Step 3 of 3: 3-hydroxy-3-methylglutaryl-coenzyme A reductase, gene hmgA (MTH_562), UniProt O26662, EC 1.1.1.34
  (R)-mevalonate + 2 NADP(+) + CoA = (3S)-3-hydroxy-3-methylglutaryl-CoA + 2 NADPH + 2 H(+) [RHEA:15989]
